Organism: Homo sapiens
Source: PhosphoSitePlus regulatory sites

Modified sites with a known effect (1):
- S196 phosphorylation: RSLEVWGsQEALEEA | function: protein stabilization; molecular association, regulation | process: DNA repair, induced; apoptosis, altered | protein binding: H2AX (induced); HERC2 (disrupted); RPA1 (induced) | other binding: DNA (induced) | PMID 16540648; 23178497; 35216341

Protein: XPA (XPA, DNA damage recognition and repair factor)
Protein type: DNA repair, damage
UniProt: P23025
